Regulated operon: yfjN
Species: Bacillus subtilis 168
Database: DBTBS 4.1

Genes
Genes Synonyms Direction Genome position Function COG ID
yfjN
+ 875761..876738

 

Operon evidence: Northern blotting
Reference: BSORF

Promoters

No Data

Terminator

Terminator sequence Absolute position Position from stop codon Free energy [kcal/mol] Downstream of
AATAAACCTGGATTTTCGGTAAATCCGGGTCTTTTTTGTACGCAGC
     >>>>>>>>>>     <<<<<<<<<<
877472..877496
734..758
-15.2
yfjN
